MNXR116635: RXN-10996.c

Reaction: succinyl-CoA + H(+) + N-hydroxycadaverine = N-(3-carboxypropanoyl)-N-hydroxycadaverine + CoA
Mass and charge balanced.

The same reaction in each source database:
- MetaCyc RXN-10996: N-hydroxycadaverine + succinyl-CoA => N-hydroxy-N-succinylcadaverine + coenzyme A
- ModelSEED rxn21295 (RXN-10996.c): Succinyl-CoA + 1-amino-5-hydroxyaminopentane = CoA + 3-[(5-aminopentyl)hydroxycarbamoyl] propanoate
